formylmethionine deformylase
KEGG ortholog K01450
Symbol: def
EC: 3.5.1.31

Pathways
* Cysteine and methionine metabolism
* Glyoxylate and dicarboxylate metabolism

Functional classification
* Enzymes > 3. Hydrolases > 3.5  Acting on carbon-nitrogen bonds, other than peptide bonds > 3.5.1  In linear amides > 3.5.1.31  formylmethionine deformylase

Cross-references
* COG:
* GO:

References
* Huntington KM et al. Synthesis and antibacterial activity of peptide deformylase inhibitors. Biochemistry 39:4543-51 (2000) PMID:10758004 [B.subtilis]
